Biotin biosynthesis in Histophilus somni (strain 2336) (Haemophilus somnus)

Class: Cofactor biosynthesis

Sub-pathway: biotin from 7,8-diaminononanoate
Step 2 of 2: Biotin synthase, gene bioB (HSM_1485), UniProt B0UUK6, EC 2.8.1.6
  (4R,5S)-dethiobiotin + (sulfur carrier)-SH + 2 reduced [2Fe-2S]-[ferredoxin] + 2 S-adenosyl-L-methionine = (sulfur carrier)-H + biotin + 2 5'-deoxyadenosine + 2 L-methionine + 2 oxidized [2Fe-2S]-[ferredoxin] [RHEA:22060]
  Cofactors: [4Fe-4S] cluster, [2Fe-2S] cluster
  Evidence for the pathway: by sequence model
